Reaction: L-alanine (MNXM1105732) [side 1] + L-tryptophan (MNXM741553) [side 2] = L-alanine (MNXM1105732) [side 2] + L-tryptophan (MNXM741553) [side 1]
Mass and charge balanced. Transport between compartments.
Compounds:
- L-alanine (MNXM1105732; chebi:57972), C3H7NO2, charge 0, SMILES C[C@H]([NH3+])C(=O)[O-]
- L-tryptophan (MNXM741553; chebi:57912), C11H12N2O2, charge 0, SMILES [NH3+][C@@H](CC1=CNC2=C1C=CC=C2)C(=O)[O-]

The same reaction in each source database:
- BiGG: L-Alanine [cytosol] + L-Tryptophan [extracellular] = L-Tryptophan [cytosol] + L-Alanine [extracellular]
- VMH: L-alanine [extracellular] + L-tryptophan [cytosol] => L-alanine [cytosol] + L-tryptophan [extracellular]

Names: Amino Acid-Polyamine-Organocation (APC)
EC numbers: 2.A.3.8.1
Source identifiers: BiGG r1561, VMH r1561
MetaNetX MNXR105518
